OptFlux repository model SpoMBEL1693: Transport (part 1 of 2)
Organism: Schizosaccharomyces pombe
433 reactions.
The model file names no subsystems; reactions are grouped by the subsystem or pathway that their identifiers have in BiGG, VMH, KEGG or MetaCyc, so a group may be only a fragment of its pathway.

- PPi [cytosol] <-> PPi [endoplasmic reticulum]. TRANS1, no gene assigned.
- FAD [mitochondrion] <-> FAD [endoplasmic reticulum]. TRANS2, no gene assigned.
- H [cytosol] <-> H [endoplasmic reticulum]. TRANS3, no gene assigned.
- FADH2 [mitochondrion] <-> FADH2 [endoplasmic reticulum]. TRANS5, no gene assigned.
- NADH [cytosol] <-> NADH [endoplasmic reticulum]. TRANS6, no gene assigned.
- NAD [cytosol] <-> NAD [endoplasmic reticulum]. TRANS7, no gene assigned.
- CO2 [cytosol] <-> CO2 [endoplasmic reticulum]. TRANS8, no gene assigned.
- SAH [cytosol] <-> SAH [endoplasmic reticulum]. TRANS9, no gene assigned.
- NADPH [cytosol] <-> NADPH [endoplasmic reticulum]. TRANS10, no gene assigned.
- NADP [cytosol] <-> NADP [endoplasmic reticulum]. TRANS11, no gene assigned.
- Nicotinate [cytosol] -> Nicotinate [mitochondrion]. TRANS12, no gene assigned.
- Nicotinate D-ribonucleotide [mitochondrion] -> Nicotinate D-ribonucleotide [cytosol]. TRANS13, no gene assigned.
- IMP [nucleus] -> IMP [cytosol]. RXN00079, no gene assigned.
- IMP [endoplasmic reticulum] -> IMP [cytosol]. RXN00080, no gene assigned.
- ipc124 [Golgi apparatus] <-> ipc124 [endoplasmic reticulum]. RXN00109, no gene assigned.
- GDPmann [endoplasmic reticulum] + 0.01 ipc124 [endoplasmic reticulum] -> GDP [endoplasmic reticulum] + H [mitochondrion] + 0.01 mipc124 [endoplasmic reticulum]. RXN00098, no gene assigned.
- ipc126 [Golgi apparatus] <-> ipc126 [endoplasmic reticulum]. RXN00110, no gene assigned.
- GDPmann [endoplasmic reticulum] + 0.01 ipc126 [endoplasmic reticulum] -> GDP [endoplasmic reticulum] + H [mitochondrion] + 0.01 mipc126 [endoplasmic reticulum]. RXN00100, no gene assigned.
- ipc224 [Golgi apparatus] <-> ipc224 [endoplasmic reticulum]. RXN00111, no gene assigned.
- GDPmann [endoplasmic reticulum] + 0.01 ipc224 [endoplasmic reticulum] -> GDP [endoplasmic reticulum] + H [mitochondrion] + 0.01 mipc224 [endoplasmic reticulum]. RXN00102, no gene assigned.
- ipc226 [Golgi apparatus] <-> ipc226 [endoplasmic reticulum]. RXN00112, no gene assigned.
- GDPmann [endoplasmic reticulum] + 0.01 ipc226 [endoplasmic reticulum] -> GDP [endoplasmic reticulum] + H [mitochondrion] + 0.01 mipc226 [endoplasmic reticulum]. RXN00104, no gene assigned.
- ipc324 [Golgi apparatus] <-> ipc324 [endoplasmic reticulum]. RXN00113, no gene assigned.
- GDPmann [endoplasmic reticulum] + 0.01 ipc324 [endoplasmic reticulum] -> GDP [endoplasmic reticulum] + H [mitochondrion] + 0.01 mipc324 [endoplasmic reticulum]. RXN00106, no gene assigned.
- ipc326 [Golgi apparatus] <-> ipc326 [endoplasmic reticulum]. RXN00114, no gene assigned.
- GDPmann [endoplasmic reticulum] + 0.01 ipc326 [endoplasmic reticulum] -> GDP [endoplasmic reticulum] + H [mitochondrion] + 0.01 mipc326 [endoplasmic reticulum]. RXN00108, no gene assigned.
- DHPAC [cytosol] <-> DHPAC [vacuole]. RXN00147, no gene assigned.
- DOP [cytosol] <-> DOP [vacuole]. RXN00148, no gene assigned.
- a_2dda7p [cytosol] <-> a_2dda7p [mitochondrion]. RXN00166, no gene assigned.
- a_2dhp [cytosol] <-> a_2dhp [mitochondrion]. RXN00167, no gene assigned.
- a_2hb [extracellular space] + H [extracellular space] <-> a_2hb [cytosol] + H [cytosol]. RXN00170, no gene assigned.
- a_2mbald [cytosol] <-> a_2mbald [mitochondrion]. RXN00177, no gene assigned.
- a_2mbtoh [cytosol] <-> a_2mbtoh [mitochondrion]. RXN00179, no gene assigned.
- a_2mppal [cytosol] <-> a_2mppal [mitochondrion]. RXN00181, no gene assigned.
- a_2obut [cytosol] <-> a_2obut [mitochondrion]. RXN00182, no gene assigned.
- a_2oxoADP [mitochondrion] -> a_2oxoADP [cytosol]. RXN00183, no gene assigned.
- a_2phETOH [mitochondrion] <-> a_2phETOH [cytosol]. RXN00185, no gene assigned.
- a_34hpp [cytosol] + H [cytosol] <-> a_34hpp [mitochondrion] + H [mitochondrion]. RXN00188, no gene assigned.
- a_34hpp [cytosol] + H [cytosol] <-> a_34hpp [peroxisome] + H [peroxisome]. RXN00189, no gene assigned.
- a_3c3hmp [cytosol] <-> a_3c3hmp [mitochondrion]. RXN00191, no gene assigned.
- a_3c4mop [cytosol] <-> a_3c4mop [mitochondrion]. RXN00192, no gene assigned.
- a_3H45DHBZ [cytosol] <-> a_3H45DHBZ [mitochondrion]. RXN00194, no gene assigned.
- a_3mbald [cytosol] <-> a_3mbald [mitochondrion]. RXN00198, no gene assigned.
- O4HBZ [cytosol] <-> O4HBZ [mitochondrion]. RXN00200, no gene assigned.
- PABA [cytosol] <-> PABA [nucleus]. RXN00204, no gene assigned.
- PABA [cytosol] <-> PABA [mitochondrion]. RXN00205, no gene assigned.
- a_4H2Oglt [cytosol] <-> a_4H2Oglt [mitochondrion]. RXN00206, no gene assigned.
- a_4H2Oglt [cytosol] <-> a_4H2Oglt [peroxisome]. RXN00207, no gene assigned.
- a_4HBZ [cytosol] <-> a_4HBZ [mitochondrion]. RXN00210, no gene assigned.
- a_4hpro_LT [cytosol] <-> a_4hpro_LT [mitochondrion]. RXN00212, no gene assigned.
- a_5aop [extracellular space] + H [extracellular space] -> a_5aop [cytosol] + H [cytosol]. RXN00216, no gene assigned.
- a_5aop [cytosol] <-> a_5aop [mitochondrion]. RXN00217, no gene assigned.
- a_5aop [cytosol] <-> a_5aop [nucleus]. RXN00218, no gene assigned.
- a_6pgl [cytosol] <-> a_6pgl [endoplasmic reticulum]. RXN00219, no gene assigned.
- a_8aonn [extracellular space] + H [extracellular space] <-> a_8aonn [cytosol] + H [cytosol]. RXN00220, no gene assigned.
- a_4abut [extracellular space] + H [extracellular space] <-> a_4abut [cytosol] + H [cytosol]. RXN00230, no gene assigned.
- a_4abut [cytosol] <-> a_4abut [mitochondrion]. RXN00203, no gene assigned.
- AACoA [mitochondrion] -> AACoA [cytosol]. RXN00233, no gene assigned.
- AACoA [cytosol] -> AACoA [nucleus]. RXN00965, no gene assigned.
- AACoA [cytosol] -> AACoA [endoplasmic reticulum]. RXN00966, no gene assigned.
- ACAL [mitochondrion] <-> ACAL [cytosol]. RXN00235, no gene assigned.
- ACCoA [cytosol] <-> ACCoA [nucleus]. RXN00238, no gene assigned.
- ACCoA [cytosol] <-> ACCoA [mitochondrion]. RXN00238c, no gene assigned.
- ACACP [cytosol] -> ACACP [mitochondrion]. RXN00252, no gene assigned.
- FMN C17H19N4O9P [Golgi apparatus] <-> FMN C17H19N4O9P [cytosol]. RXN00261, no gene assigned.
- FMN C17H19N4O9P [endoplasmic reticulum] <-> FMN C17H19N4O9P [cytosol]. RXN00262, no gene assigned.
- Riboflavin C17H20N4O6 [Golgi apparatus] <-> Riboflavin C17H20N4O6 [cytosol]. RXN00263, no gene assigned.
- Riboflavin C17H20N4O6 [endoplasmic reticulum] <-> Riboflavin C17H20N4O6 [cytosol]. RXN00264, no gene assigned.
- Riboflavin C17H20N4O6 [cytosol] <-> Riboflavin C17H20N4O6 [mitochondrion]. RXN01471, no gene assigned.
- AC [extracellular space] + H [extracellular space] <-> AC [cytosol] + H [cytosol]. RXN00270, no gene assigned.
- AC [cytosol] <-> AC [mitochondrion]. RXN00271, no gene assigned.
- AC [cytosol] <-> AC [peroxisome]. RXN00272, no gene assigned.
- Adenine [extracellular space] + H [extracellular space] -> Adenine [cytosol] + H [cytosol]. RXN00279, no gene assigned.
- Adenine [cytosol] -> Adenine [mitochondrion]. RXN00280, no gene assigned.
- Adenosine [extracellular space] + H [extracellular space] -> Adenosine [cytosol] + H [cytosol]. RXN00296, no gene assigned.
- Adenosine [cytosol] <-> Adenosine [nucleus]. RXN00299, no gene assigned.
- Adenosine [cytosol] <-> Adenosine [mitochondrion]. RXN00300, no gene assigned.
- SAH [cytosol] <-> SAH [mitochondrion]. RXN00315, no gene assigned.
- ALA [extracellular space] + H [extracellular space] <-> ALA [cytosol] + H [cytosol]. RXN00331, no gene assigned.
- ALA [mitochondrion] -> ALA [cytosol]. RXN00334, no gene assigned.
- SAM [extracellular space] + H [extracellular space] -> SAM [cytosol] + H [cytosol]. RXN00369, no gene assigned.
- SAM [cytosol] <-> SAM [mitochondrion]. RXN00370, no gene assigned.
- AMP [nucleus] <-> AMP [cytosol]. RXN00376, no gene assigned.
- Dara14LAC [cytosol] <-> Dara14LAC [mitochondrion]. RXN00386, no gene assigned.
- ertascbD [mitochondrion] <-> ertascbD [cytosol]. RXN00387, no gene assigned.
- ARG [extracellular space] + H [extracellular space] <-> ARG [cytosol] + H [cytosol]. RXN00396, no gene assigned.
- ARG [cytosol] + H [cytosol] <-> ARG [mitochondrion] + H [mitochondrion]. RXN00395, no gene assigned.
- ARG [cytosol] + H [vacuole] -> ARG [vacuole] + H [cytosol]. RXN00397, no gene assigned.
- ASN [extracellular space] + H [extracellular space] <-> ASN [cytosol] + H [cytosol]. RXN00407, no gene assigned.
- ASN [cytosol] + H [cytosol] <-> ASN [mitochondrion] + H [mitochondrion]. RXN00406, no gene assigned.
- ASN [cytosol] + H [vacuole] -> ASN [vacuole] + H [cytosol]. RXN00408, no gene assigned.
- ASN [vacuole] + H [vacuole] -> ASN [cytosol] + H [cytosol]. RXN00409, no gene assigned.
- ASP [extracellular space] + H [extracellular space] <-> ASP [cytosol] + H [cytosol]. RXN00419, no gene assigned.
- ASP [cytosol] + GLU [peroxisome] <-> ASP [peroxisome] + GLU [cytosol]. RXN00414, no gene assigned.
- GLU [cytosol] <-> GLU [Golgi apparatus]. RXN00121, no gene assigned.
- ASP [mitochondrion] + GLU [cytosol] -> ASP [cytosol] + GLU [mitochondrion]. RXN00413, no gene assigned.
- ASP [cytosol] + FAD [mitochondrion] -> FADH2 [mitochondrion] + H [cytosol] + IMASP [cytosol]. RXN00416, no gene assigned.
- ASP [cytosol] + H [cytosol] <-> ASP [mitochondrion] + H [mitochondrion]. RXN00417, no gene assigned.
- ASP [cytosol] + H [cytosol] <-> ASP [nucleus] + H [nucleus]. RXN00418, no gene assigned.
- ASP [nucleus] <-> ASP [cytosol]. RXN00420, no gene assigned.
- GLU [cytosol] <-> GLU [mitochondrion]. RXN00860, no gene assigned.
- GLU [cytosol] + H [cytosol] <-> GLU [nucleus] + H [nucleus]. RXN00856, no gene assigned.
- GLU [extracellular space] + H [extracellular space] <-> GLU [cytosol] + H [cytosol]. RXN00857, no gene assigned.
- GLU [cytosol] + Hydroxide ion HO [mitochondrion] -> GLU [mitochondrion] + Hydroxide ion HO [cytosol]. RXN00858, no gene assigned.
- Hydroxide ion HO [mitochondrion] + Phosphate [cytosol] <-> Hydroxide ion HO [cytosol] + Phosphate [mitochondrion]. RXN01346, no gene assigned.
- ASP [vacuole] + H [vacuole] -> ASP [cytosol] + H [cytosol]. RXN00421, no gene assigned.
- AMP [peroxisome] + ATP [cytosol] + H [peroxisome] -> AMP [cytosol] + ATP [peroxisome] + H [cytosol]. RXN00428, no gene assigned.
- ATP [cytosol] + H2O [cytosol] -> ADP [cytosol] + H [extracellular space] + Phosphate [cytosol]. RXN00432, no gene assigned.
- ADP [Golgi apparatus] + 3 H [cytosol] + Phosphate [Golgi apparatus] -> ATP [Golgi apparatus] + 2 H [Golgi apparatus] + H2O [Golgi apparatus]. RXN00433, no gene assigned.
- ADP [mitochondrion] + 3 H [cytosol] + Phosphate [mitochondrion] -> ATP [mitochondrion] + 2 H [mitochondrion] + H2O [mitochondrion]. RXN00434, no gene assigned.
- ADP [vacuole] + 3 H [cytosol] + Phosphate [vacuole] -> ATP [vacuole] + 2 H [vacuole] + H2O [vacuole]. RXN00435, no gene assigned.
- ADP [cytosol] + ATP [mitochondrion] + H [cytosol] -> ADP [mitochondrion] + ATP [cytosol] + H [mitochondrion]. RXN00436, no gene assigned.
- ADP [peroxisome] + ATP [cytosol] + H [peroxisome] -> ADP [cytosol] + ATP [peroxisome] + H [cytosol]. RXN00437, no gene assigned.
- Biotin [extracellular space] + H [extracellular space] -> Biotin [cytosol] + H [cytosol]. RXN00443, no gene assigned.
- a_44mctr [mitochondrion] -> a_44mctr [endoplasmic reticulum]. RXN00446, no gene assigned.
- a_44mzymc [endoplasmic reticulum] <-> a_44mzymc [cytosol]. RXN00456, no gene assigned.
- a_44mzymc [endoplasmic reticulum] <-> a_44mzymc [cytosol]. RXN00458, no gene assigned.
- a_44mzymc [endoplasmic reticulum] <-> a_44mzymc [Golgi apparatus]. RXN00457, no gene assigned.
- a_44mzymc [endoplasmic reticulum] <-> a_44mzymc [Golgi apparatus]. RXN00459, no gene assigned.
- Fecosterol C28H46O [cytosol] <-> Fecosterol C28H46O [endoplasmic reticulum]. RXN00460, no gene assigned.
- Fecosterol C28H46O [cytosol] <-> Fecosterol C28H46O [nucleus]. RXN00461, no gene assigned.
- Episterol C28H46O [endoplasmic reticulum] <-> Episterol C28H46O [cytosol]. RXN00463, no gene assigned.
- O2 [peroxisome] <-> O2 [cytosol]. RXN00468, no gene assigned.
- Carbamoyl phosphate [cytosol] <-> Carbamoyl phosphate [nucleus]. RXN00470, no gene assigned.
- CDP [cytosol] <-> CDP [nucleus]. RXN00473, no gene assigned.
- cer124 [cytosol] <-> cer124 [endoplasmic reticulum]. RXN00474, no gene assigned.
- cer126 [cytosol] <-> cer126 [endoplasmic reticulum]. RXN00475, no gene assigned.
- cer224 [cytosol] <-> cer224 [endoplasmic reticulum]. RXN00476, no gene assigned.
- cer226 [cytosol] <-> cer226 [endoplasmic reticulum]. RXN00477, no gene assigned.
- CHOL [extracellular space] + H [extracellular space] -> CHOL [cytosol] + H [cytosol]. RXN00486, no gene assigned.
- CHOR [cytosol] <-> CHOR [mitochondrion]. RXN00491, no gene assigned.
- a_3psme [cytosol] <-> a_3psme [nucleus]. RXN00492, no gene assigned.
- CIT [extracellular space] + H [extracellular space] <-> CIT [cytosol] + H [cytosol]. RXN00497, no gene assigned.
- CIT [peroxisome] + MAL [cytosol] <-> CIT [cytosol] + MAL [peroxisome]. RXN00499, no gene assigned.
- CIT [cytosol] + PEP [mitochondrion] <-> CIT [mitochondrion] + PEP [cytosol]. RXN00500, no gene assigned.
- CIT [cytosol] + ICIT [mitochondrion] <-> CIT [mitochondrion] + ICIT [cytosol]. RXN00501, no gene assigned.
- CIT [cytosol] + ICIT [peroxisome] <-> CIT [peroxisome] + ICIT [cytosol]. RXN00502, no gene assigned.
- MAL [peroxisome] + OAA [cytosol] <-> MAL [cytosol] + OAA [peroxisome]. RXN01068, no gene assigned.
- AKG [cytosol] + MAL [extracellular space] <-> AKG [extracellular space] + MAL [cytosol]. RXN00325, no gene assigned.
- AKG [extracellular space] + H [extracellular space] <-> AKG [cytosol] + H [cytosol]. RXN00327, no gene assigned.
- AKG [cytosol] + H [cytosol] <-> AKG [nucleus] + H [nucleus]. RXN00326, no gene assigned.
- AKG [cytosol] <-> AKG [peroxisome]. RXN00328, no gene assigned.
- H [extracellular space] + MAL [extracellular space] <-> H [cytosol] + MAL [cytosol]. RXN01071, no gene assigned.
- MAL [cytosol] + Phosphate [mitochondrion] <-> MAL [mitochondrion] + Phosphate [cytosol]. RXN01072, no gene assigned.
- CO2 [cytosol] <-> CO2 [Golgi apparatus]. RXN00505, no gene assigned.
- CO2 [cytosol] <-> CO2 [mitochondrion]. RXN00506, no gene assigned.
- CO2 [nucleus] <-> CO2 [cytosol]. RXN00507, no gene assigned.
- CO2 [cytosol] <-> CO2 [peroxisome]. RXN00508, no gene assigned.
- CO2 [cytosol] <-> CO2 [vacuole]. RXN00509, no gene assigned.
- CoA [cytosol] -> CoA [mitochondrion]. RXN00512, no gene assigned.
- CoA [cytosol] <-> CoA [nucleus]. RXN00513, no gene assigned.
- Cytosine [extracellular space] + H [extracellular space] -> Cytosine [cytosol] + H [cytosol]. RXN00524, no gene assigned.
- CMP [mitochondrion] + CTP [cytosol] + 2 H [cytosol] -> CMP [cytosol] + CTP [mitochondrion] + 2 H [mitochondrion]. RXN00528, no gene assigned.
- CYS [extracellular space] + H [extracellular space] <-> CYS [cytosol] + H [cytosol]. RXN00533, no gene assigned.
- cyst [cytosol] <-> cyst [peroxisome]. RXN00537, no gene assigned.
- Cytidine [extracellular space] + H [extracellular space] -> Cytidine [cytosol] + H [cytosol]. RXN00542, no gene assigned.
- dad [extracellular space] + H [extracellular space] -> dad [cytosol] + H [cytosol]. RXN00548, no gene assigned.
- dADP [cytosol] <-> dADP [nucleus]. RXN00549, no gene assigned.
- 7,8-Diaminononanoate [extracellular space] + H [extracellular space] <-> 7,8-Diaminononanoate [cytosol] + H [cytosol]. RXN00551, no gene assigned.
- dCDP [cytosol] <-> dCDP [nucleus]. RXN00557, no gene assigned.
- Deoxycytidine [extracellular space] + H [extracellular space] -> Deoxycytidine [cytosol] + H [cytosol]. RXN00564, no gene assigned.
- dGDP [cytosol] <-> dGDP [nucleus]. RXN00568, no gene assigned.
- Deoxyguanosine [extracellular space] + H [extracellular space] -> Deoxyguanosine [cytosol] + H [cytosol]. RXN00573, no gene assigned.
- DHAP [mitochondrion] -> DHAP [cytosol]. RXN00577, no gene assigned.
- DHAP [nucleus] -> DHAP [cytosol]. RXN00577c, no gene assigned.
- DHF [cytosol] <-> DHF [mitochondrion]. RXN00581, no gene assigned.
- Dihydroneopterin [cytosol] <-> Dihydroneopterin [mitochondrion]. RXN00583, no gene assigned.
- dhor_S [cytosol] + Ubiquinone 6 C39H58O4 [mitochondrion] -> Orotate C5H3N2O4 [cytosol] + Ubiquinol 6 C39H60O4 [mitochondrion]. RXN00584, no gene assigned.
- Dihydropteroate [cytosol] <-> Dihydropteroate [mitochondrion]. RXN00589, no gene assigned.
- Deoxyinosine [extracellular space] + H [extracellular space] -> Deoxyinosine [cytosol] + H [cytosol]. RXN00593, no gene assigned.
- H [extracellular space] + dLAC [extracellular space] <-> H [cytosol] + dLAC [cytosol]. RXN00598, no gene assigned.
- dLAC [cytosol] + PYR [mitochondrion] <-> dLAC [mitochondrion] + PYR [cytosol]. RXN00599, no gene assigned.
- dLAC [cytosol] + PYR [nucleus] <-> dLAC [nucleus] + PYR [cytosol]. RXN00601, no gene assigned.
- H [cytosol] + PYR [cytosol] <-> H [mitochondrion] + PYR [mitochondrion]. RXN01451, no gene assigned.
- H [cytosol] + PYR [cytosol] <-> H [peroxisome] + PYR [peroxisome]. RXN01452, no gene assigned.
- H [cytosol] + dLAC [cytosol] <-> H [nucleus] + dLAC [nucleus]. RXN00602, no gene assigned.
- Dolichol phosphate C15H27O4P [cytosol] + GDPmann [cytosol] -> Dolichyl phosphate D mannose C21H38O9P [endoplasmic reticulum] + GDP [cytosol]. RXN00611, no gene assigned.
- Dolichol phosphate C15H27O4P [cytosol] + H [cytosol] <-> Dolichol phosphate C15H27O4P [endoplasmic reticulum] + H [endoplasmic reticulum]. RXN00612, no gene assigned.
- dUMP [cytosol] <-> dUMP [nucleus]. RXN00631, no gene assigned.
- Deoxyuridine [extracellular space] + H [extracellular space] -> Deoxyuridine [cytosol] + H [cytosol]. RXN00635, no gene assigned.
- smpd [cytosol] -> Spermidine [nucleus]. RXN00640, no gene assigned.
- H2O [nucleus] + Ubiquinone 6 C39H58O4 [mitochondrion] + Spermidine [nucleus] -> a_13dampp [nucleus] + a_4abutn [nucleus] + Ubiquinol 6 C39H60O4 [mitochondrion]. RXN00639, no gene assigned.
- L erythro 4 Hydroxyglutamate C5H8NO5 [cytosol] <-> L erythro 4 Hydroxyglutamate C5H8NO5 [mitochondrion]. RXN00641, no gene assigned.
- E4P [cytosol] <-> E4P [mitochondrion]. RXN00642, no gene assigned.
- Ergosterol C28H44O [endoplasmic reticulum] <-> Ergosterol C28H44O [cytosol]. RXN00651, no gene assigned.
- Ergosta 5 7 22 24 28 tetraen 3beta ol C28H42O [cytosol] <-> Ergosta 5 7 22 24 28 tetraen 3beta ol C28H42O [endoplasmic reticulum]. RXN00652, no gene assigned.
- ETOH [cytosol] <-> ETOH [mitochondrion]. RXN00657, no gene assigned.
- FAD [cytosol] + FMN C17H19N4O9P [mitochondrion] -> FAD [mitochondrion] + FMN C17H19N4O9P [cytosol]. RXN00658, no gene assigned.
- C080 [cytosol] -> C080 [peroxisome]. RXN00662, no gene assigned.
- C100 [cytosol] -> C100 [peroxisome]. RXN00663, no gene assigned.
- C120ACP [mitochondrion] -> C120ACP [cytosol]. RXN00665, no gene assigned.
- C120 [cytosol] -> C120 [peroxisome]. RXN00666, no gene assigned.
- C140ACP [mitochondrion] -> C140ACP [cytosol]. RXN00668, no gene assigned.
- C140CoA [cytosol] + ATP [peroxisome] + H2O [peroxisome] -> ADP [peroxisome] + H [peroxisome] + Phosphate [peroxisome] + C140CoA [peroxisome]. RXN00669, no gene assigned.
- C140 [cytosol] -> C140 [peroxisome]. RXN00670, no gene assigned.
- C141ACP [mitochondrion] -> C141ACP [cytosol]. RXN00672, no gene assigned.
- C141CoA [cytosol] + ATP [peroxisome] + H2O [peroxisome] -> ADP [peroxisome] + H [peroxisome] + Phosphate [peroxisome] + C141CoA [peroxisome]. RXN00673, no gene assigned.
- C141 [cytosol] -> C141 [peroxisome]. RXN00674, no gene assigned.
- C160ACP [mitochondrion] -> C160ACP [cytosol]. RXN00676, no gene assigned.
- C160CoA [cytosol] + ATP [peroxisome] + H2O [peroxisome] -> ADP [peroxisome] + H [peroxisome] + Phosphate [peroxisome] + C160CoA [peroxisome]. RXN00677, no gene assigned.
- C160 [cytosol] -> C160 [peroxisome]. RXN00678, no gene assigned.
- C160 [cytosol] -> C160 [endoplasmic reticulum]. RXN00679, no gene assigned.
- C161ACP [mitochondrion] -> C161ACP [cytosol]. RXN00681, no gene assigned.
- C161CoA [cytosol] + ATP [peroxisome] + H2O [peroxisome] -> ADP [peroxisome] + H [peroxisome] + C161CoA [peroxisome] + Phosphate [peroxisome]. RXN00682, no gene assigned.
- C161 [cytosol] -> C161 [peroxisome]. RXN00683, no gene assigned.
- C180ACP [mitochondrion] -> C180ACP [cytosol]. RXN00685, no gene assigned.
- C180CoA [cytosol] + ATP [peroxisome] + H2O [peroxisome] -> ADP [peroxisome] + H [peroxisome] + Phosphate [peroxisome] + C180CoA [peroxisome]. RXN00686, no gene assigned.
- C181ACP [mitochondrion] -> C181ACP [cytosol]. RXN00688, no gene assigned.
- C181CoA [cytosol] + ATP [peroxisome] + H2O [peroxisome] -> ADP [peroxisome] + H [peroxisome] + C181CoA [peroxisome] + Phosphate [peroxisome]. RXN00689, no gene assigned.
- C182ACP [mitochondrion] -> C182ACP [cytosol]. RXN00691, no gene assigned.
- C182CoA [cytosol] + ATP [peroxisome] + H2O [peroxisome] -> ADP [peroxisome] + H [peroxisome] + C182CoA [peroxisome] + Phosphate [peroxisome]. RXN00692, no gene assigned.
- Protoporphyrin [cytosol] <-> Protoporphyrin [mitochondrion]. RXN00748c, no gene assigned.
- FORM [mitochondrion] -> FORM [cytosol]. RXN00766, no gene assigned.
- FORM [cytosol] <-> FORM [endoplasmic reticulum]. TRANS4, no gene assigned.
- FORM [cytosol] + H [cytosol] + Ubiquinone 6 C39H58O4 [mitochondrion] -> CO2 [cytosol] + Ubiquinol 6 C39H60O4 [mitochondrion]. RXN00751, no gene assigned.
- FRPP [cytosol] <-> FRPP [mitochondrion]. RXN00769, no gene assigned.
- D-Fructose [extracellular space] + H [extracellular space] -> D-Fructose [cytosol] + H [cytosol]. RXN00771, no gene assigned.
- FUM [extracellular space] + H [extracellular space] <-> FUM [cytosol] + H [cytosol]. RXN00780, no gene assigned.
- FADH2 [mitochondrion] + FUM [cytosol] -> FAD [mitochondrion] + SUCC [cytosol]. RXN00767, no gene assigned.